KIT-LIGAND: pathway-derived functional interactions
Reactome functional interaction network. Organism: Homo sapiens.

KIT-LIGAND acts on [activation] HRAS, PIK3CA, PIK3R1.
KIT-LIGAND is functionally linked, without direction, to [same complex, shared input] CDC6, CDT1, CSK, MCM5, MCM6, MCM7, ORC3, ORC4L, ORC5L.